6-N-(4'-dehydro-L-glycero-beta-D-manno-heptosyl)-adenine (cpd48073) in ModelSEED biochemistry

formula C12H15N5O6, charge 0, mass 325.28; SMILES O=C1[C@H](O)[C@H](O)[C@@H](Nc2ncnc3[nH]cnc23)O[C@@H]1[C@@H](O)CO; InChIKey ATIUSBSXTRIVMF-URURVJGJSA-N

MetaCyc CPD-25571

Formed in:
- NADP + SEP-328 <=> NADPH + H+ + 6-N-(4'-dehydro-L-glycero-beta-D-manno-heptosyl)-adenine (rxn60500)
Consumed in:
- L-Glutamate + 6-N-(4'-dehydro-L-glycero-beta-D-manno-heptosyl)-adenine <=> 2-Oxoglutarate + 6-N-(4'-amino-L-glycero-beta-D-manno-heptosyl)-adenine (rxn58044)